Paper: PMC3899348
Pathway figure: (i) CH3CH2NO2 or CH3NO2, HOAc/n-BuNH2, 95 °C, 72 h; (ii) CH2(CN)COOEt, PPh3/HOAc, 110 °C, 8 h, 63∼69%; (iii) CH2(CN)2, EtOH, r.t, 6–24 h, 49∼70%; (iv) Pd(dppf)Cl2, Cs2CO3, 1,2-dimethoxyethane (DME), reflux, 8–12 h
